A drug

[Properties]
- Formula: C8H11N3O4
- Exact mass: 213.0750
- Mol weight: 213.19

[Efficacy]
- Antineoplastic

The drug described above: Duazomycin (USAN/INN)
KEGG drug D03920

[Comment]
- Same as: C22457

[Cross-references]
- CAS: 1403-47-0
- PubChem: 47205909
- LigandBox: D03920
